MNXR133149: cystathionine gamma-synthase

Reaction: pyruvate + 2 succinate + L,L-cystathionine + NH4(+) = L-cysteine + 2 O-succinyl-L-homoserine
Not balanced or not checked.
Compounds:
- pyruvate (MNXM23; chebi:15361), C3H3O3, charge -1, SMILES CC(=O)C(=O)[O-]
- succinate (MNXM25; chebi:30031), C4H4O4, charge -2, SMILES O=C([O-])CCC(=O)[O-]
- L,L-cystathionine (MNXM319; chebi:58161), C7H14N2O4S, charge 0, SMILES [NH3+][C@@H](CCSC[C@H]([NH3+])C(=O)[O-])C(=O)[O-]
- NH4(+) (MNXM729302; chebi:28938), H4N, charge 1, SMILES [H][N+]([H])([H])[H]
- L-cysteine (MNXM738068; chebi:35235), C3H7NO2S, charge 0, SMILES [NH3+][C@@H](CS)C(=O)[O-]
- O-succinyl-L-homoserine (MNXM820; chebi:57661), C8H12NO6, charge -1, SMILES [NH3+][C@@H](CCOC(=O)CCC(=O)[O-])C(=O)[O-]
EC numbers: 2.5.1.48 (cystathionine gamma-synthase)

The same reaction in each source database:
- SABIO-RK 7045: L-Cysteine + 2 O-Succinyl-L-homoserine = Pyruvate + NH3 + 2 Succinate + L-Cystathionine
